Pathway figure: Cell cycle is controlled by the Rb pathway and p53 pathway
Paper: Novel Targeted Therapies for the Treatment of Metastatic Melanoma. Ragini Kudchadkar. Ochsner J. 2010 Summer;10(2):117-124. PMC3096194, F1
Candidate Homo sapiens genes, from OCR of the figure and alias matching: CDKN2A, MDM2, CDK2, CDK4, TF

Caption: Cell cycle is controlled by the Rb pathway and p53 pathway. The CDK2NA gene encodes for p16 and p14. p16 inhibits the cyclins from phosphorylating Rb. Phosphorylated Rb cannot bind and inhibit E2F transcription factor. p14 controls MDM2. MDM2 cannot bind and negatively regulate the p53 when p14 is bound to it.
